A KEGG ortholog group

Functional classification
* KEGG Orthology (KO) > Brite Hierarchies > Protein families: genetic information processing > Ribosome biogenesis
* Enzymes > 5. Isomerases > 5.6  Isomerases altering macromolecular conformation > 5.6.2  Enzymes altering nucleic acid conformation > 5.6.2.7  DEAD-box RNA helicase
* Ribosome biogenesis > Eukaryotic type > Pre-60S particles > Helicases

This ortholog is ATP-dependent RNA helicase DDX56/DBP9.
KEGG ortholog K14810
Symbol: DDX56, DBP9
EC: 5.6.2.7

Genes in model organisms
* Homo sapiens (human): DDX56
* Mus musculus (house mouse): Ddx56
* Drosophila melanogaster (fruit fly): Ddx56
* Caenorhabditis elegans (nematode): C24H12.4
* Saccharomyces cerevisiae (budding yeast): DBP9
* Arabidopsis thaliana (thale cress): AT4G34910
* Rattus norvegicus (rat): Ddx56
* Danio rerio (zebrafish): ddx56
* Schizosaccharomyces pombe (fission yeast): dbp9
* Oryza sativa japonica (Japanese rice): 4333983

Cross-references
* COG: COG0513
* GO: 0003724

References
* Bernstein KA et al. Comprehensive mutational analysis of yeast DEXD/H box RNA helicases involved in large ribosomal subunit biogenesis. Mol Cell Biol 26:1195-208 (2006) PMID:16449635
* Kikuma T et al. Dbp9p, a member of the DEAD box protein family, exhibits DNA helicase activity. J Biol Chem 279:20692-8 (2004) PMID:15028736
